4-amino-4-deoxy-alpha-L-arabinose undecaprenyl phosphate biosynthesis in Escherichia coli O45:K1 (strain S88 / ExPEC)

Class: Glycolipid biosynthesis

Sub-pathway: 4-amino-4-deoxy-alpha-L-arabinose undecaprenyl phosphate from UDP-4-deoxy-4-formamido-beta-L-arabinose and undecaprenyl phosphate
Step 1 of 2: Undecaprenyl-phosphate 4-deoxy-4-formamido-L-arabinose transferase, gene arnC (ECS88_2403), UniProt B7MG21, EC 2.4.2.53
  UDP-4-deoxy-4-formamido-beta-L-arabinose + di-trans,octa-cis-undecaprenyl phosphate = 4-deoxy-4-formamido-alpha-L-arabinopyranosyl di-trans,octa-cis-undecaprenyl phosphate + UDP [RHEA:27722]
  Location: Cell inner membrane; Multi-pass membrane protein
  Evidence for the pathway: by sequence model
Step 2 of 2: Probable 4-deoxy-4-formamido-L-arabinose-phosphoundecaprenol deformylase ArnD, gene arnD (ECS88_2405), UniProt B7MG23, EC 3.5.1.n3
  4-deoxy-4-formamido-alpha-L-arabinopyranosyl di-trans,octa-cis-undecaprenyl phosphate + H2O = 4-amino-4-deoxy-alpha-L-arabinopyranosyl di-trans,octa-cis-undecaprenyl phosphate + formate [RHEA:27734]
  Evidence for the pathway: by sequence model
